MOPS (cpd11575) in ModelSEED biochemistry

formula C7H14NO4S, charge -1, mass 208.0; SMILES O=S(=O)([O-])CCCN1CCOCC1; InChIKey DVLFYONBTKHTER-UHFFFAOYSA-M

Synonyms: 3-(N-morpholino)propanesulfonate; 3-(N-morpholino)propanesulfonic acid; 3-(n-Morpholino)Propanesulfonic Acid; morpholinopropane sulfonic acid

MetaCyc CPD0-1958

Formed in:
- H2O [inside] + ATP [inside] + MOPS [outside] => ADP [inside] + Phosphate [inside] + H+ [inside] + MOPS [inside] (rxn05620)
Consumed in:
- O2 + FMNH2 + MOPS => H2O + FMN + Sulfite + 3-(N-morpholino)propanal (rxn45854)